# HFD1 (Fatty aldehyde dehydrogenase HFD1, Q04458), Saccharomyces cerevisiae S288c

Lipid metabolism enzyme curated in SwissLipids (SLP:000000241). Curated reactions: 1.

- H2O + hexadecanal + NAD+ => 2 H+ + hexadecanoate + NADH [RHEA:33741]